Organism: Synechocystis sp. (strain ATCC 27184 / PCC 6803 / Kazusa)

Member: Aconitate hydratase B, gene acnB (slr0665), UniProt P74582, EC 4.2.1.3, 4.2.1.99
  citrate = D-threo-isocitrate [RHEA:10336]
  (2S,3R)-3-hydroxybutane-1,2,3-tricarboxylate = 2-methyl-cis-aconitate + H2O [RHEA:17941]
  Cofactors: [4Fe-4S] cluster
  Evidence for the pathway: by similarity

Pathway: propanoate degradation (organic acid metabolism) in Synechocystis sp. (strain ATCC 27184 / PCC 6803 / Kazusa).
